# Triclofos sodium (JP19/USAN)
KEGG drug D00388
Also called: Tricloryl (TN)

Properties:
  Formula: C2H3Cl3O4P. Na
  Exact mass: 249.8732
  Mol weight: 251.36

Efficacy:
  Sedative-hypnotic

Classification:
  Anatomical Therapeutic Chemical (ATC) classification > N NERVOUS SYSTEM > N05 PSYCHOLEPTICS > N05C HYPNOTICS AND SEDATIVES > N05CM Other hypnotics and sedatives > N05CM07 Triclofos
  Therapeutic category of drugs in Japan > 1  Agents affecting nervous system and sensory organs > 11  Agents affecting central nervous system > 112  Hypnotics and sedatives, anxiolytics > 1123  Chloral hydrates
  Drugs listed in the Japanese Pharmacopoeia > Chemicals

Comment:
  Therapeutic category: 1123
  ATC code: N05CM07
  Chemical structure group: DG00925
  Product (DG00925): D00388<JP>

Cross-references:
  CAS: 7246-20-0
  PubChem: 7847454
  LigandBox: D00388
  J-GLOBAL: J8.915J
